Pathway: L-histidine degradation into L-glutamate
Organism: Burkholderia pseudomallei (strain 1106a)

Class: Amino-acid degradation

Sub-pathway: N-formimidoyl-L-glutamate from L-histidine
Step 1 of 3: Histidine ammonia-lyase, gene hutH (BURPS1106A_2723), UniProt A3NXA3, EC 4.3.1.3
  L-histidine = trans-urocanate + NH4(+) [RHEA:21232]
  Location: Cytoplasm
  Evidence for the pathway: by sequence model
Step 3 of 3: Imidazolonepropionase, gene hutI (BURPS1106A_2719), UniProt A3NX99, EC 3.5.2.7
  4-imidazolone-5-propanoate + H2O = N-formimidoyl-L-glutamate [RHEA:23660]
  Cofactors: Zn(2+), Fe(3+)
  Location: Cytoplasm
  Function: Catalyzes the hydrolytic cleavage of the carbon-nitrogen bond in imidazolone-5-propanoate to yield N-formimidoyl-L-glutamate. It is the third step in the universal histidine degradation pathway.
  Evidence for the pathway: by sequence model
